Relations of Homo sapiens RNU6-998P in Comparative Toxicogenomics Database, through Pathway Commons

RNU6-998P is affected by Glyphosate [PMID 28711546]; herbicide [PMID 28711546].